prulifloxacin
Rattus norvegicus, Comparative Toxicogenomics Database, MeSH C074191

Interactions in context:
- ABCB1 protein affects the transport of prulifloxacin metabolite (PMID 15618759)
- ABCC2 protein affects the transport of prulifloxacin metabolite (PMID 15618759)
